An enzyme

Reaction:
a [lipoyl-carrier protein]-N6-[(R)-dihydrolipoyl]-L-lysine + ROOH = a [lipoyl-carrier protein]-N6-[(R)-lipoyl]-L-lysine + H2O + ROH

Reactions in KEGG:
[Protein]-N6-[(R)-dihydrolipoyl]-L-lysine + ROOH <=> Protein N6-(lipoyl)lysine + H2O + ROH (R12602)
Enzyme N6-(dihydrolipoyl)lysine + ROOH <=> Enzyme N6-(lipoyl)lysine + H2O + ROH (R12603)

Substrates:
[lipoyl-carrier protein]-N6-[(R)-dihydrolipoyl]-L-lysine; ROOH

Products:
[lipoyl-carrier protein]-N6-[(R)-lipoyl]-L-lysine; H2O; ROH

This enzyme is lipoyl-dependent peroxiredoxin.
EC 1.11.1.28
Class: Oxidoreductases > Acting on a peroxide as acceptor > Peroxidases
Systematic name: [lipoyl-carrier protein]-N6-[(R)-dihydrolipoyl]-L-lysine:hydroperoxide oxidoreductase
Also called: Ohr; ahpC (gene name); ahpD (gene name)

Comment:
Peroxiredoxins (Prxs) are a ubiquitous family of antioxidant proteins. They can be divided into three classes: typical 2-Cys, atypical 2-Cys and 1-Cys peroxiredoxins [2]. The peroxidase reaction comprises two steps centred around a redox-active cysteine called the peroxidatic cysteine. All three peroxiredoxin classes have the first step in common, in which the peroxidatic cysteine attacks the peroxide substrate and is oxidized to S-hydroxycysteine (a sulfenic acid) (see {single/111115a::mechanism}). The second step of the peroxidase reaction, the regeneration of cysteine from S-hydroxycysteine, distinguishes the three peroxiredoxin classes. For typical 2-Cys Prxs, in the second step, the peroxidatic S-hydroxycysteine from one subunit is attacked by the 'resolving' cysteine located in the C-terminus of the second subunit, to form an intersubunit disulfide bond, which is then reduced by one of several cell-specific thiol-containing reductants completing the catalytic cycle. In the atypical 2-Cys Prxs, both the peroxidatic cysteine and its resolving cysteine are in the same polypeptide, so their reaction forms an intrachain disulfide bond. The 1-Cys Prxs conserve only the peroxidatic cysteine, so its regeneration involves direct interaction with a reductant molecule. Two types of lipoyl-dependent peroxiredoxins have been reported from bacteria. One type is the AhpC/AhpD system, originally described from Mycobacterium tuberculosis. In that system, AhpC catalyses reduction of the substrate, resulting in an intramolecular disulfide. AhpD then forms an intermolecular disulfide crosslink with AhpC, reducing it back to active state. AhpD is reduced in turn by lipoylated proteins. The second type, which has been characterized in Xylella fastidiosa, consists of only one type of subunit, which interacts directly with lipoylated proteins.

Orthologs:
lipoyl-dependent peroxiredoxin (osmC, ohr, K04063): E. coli osmC
lipoyl-dependent peroxiredoxin subunit C (ahpC, K24126)
lipoyl-dependent peroxiredoxin subunit D (ahpD, K04756)

History:
EC 1.11.1.28 created 1983 as EC 1.11.1.15, part transferred 2020 to EC 1.11.1.28

References:
Hillas PJ et al. The AhpC and AhpD antioxidant defense system of Mycobacterium tuberculosis. J Biol Chem 275:18801-9 (2000) PMID:10766746
Wood ZA et al. Structure, mechanism and regulation of peroxiredoxins. Trends Biochem Sci 28:32-40 (2003) PMID:12517450
Koshkin A et al. The mechanism of Mycobacterium tuberculosis alkylhydroperoxidase AhpD as defined by mutagenesis, crystallography, and kinetics. J Biol Chem 278:29502-8 (2003) PMID:12761216
Koshkin A et al. Intermolecular interactions in the AhpC/AhpD antioxidant defense system of Mycobacterium tuberculosis. Arch Biochem Biophys 427:41-7 (2004) PMID:15178486
Shi S and Ehrt S. Dihydrolipoamide acyltransferase is critical for Mycobacterium tuberculosis pathogenesis. Infect Immun 74:56-63 (2006) PMID:16368957
Cussiol JR et al. Ohr (organic hydroperoxide resistance protein) possesses a previously undescribed activity, lipoyl-dependent peroxidase. J Biol Chem 285:21943-50 (2010) PMID:20463026
